# Nicotinamide nucleotide transhydrogenase (NAD(P) transhydrogenase, mitochondrial, NNT, UniProt Q13423)

Organism: Homo sapiens
EC: 1.6.1.2

## Function
The transhydrogenation between NADH and NADP is coupled to respiration and ATP hydrolysis and functions as a proton pump across the membrane. May play a role in reactive oxygen species (ROS) detoxification in the adrenal gland.

## Transport
Hydrogen Ion [Cytosol] + NAD [Mitochondrion] + NADPH [Mitochondrion] => Hydrogen Ion [Mitochondrion] + NADH [Mitochondrion] + NADP [Mitochondrion]; enzyme in Mitochondrion